EC 1.1.1.197: 15-hydroxyprostaglandin dehydrogenase (NADP+) (BRENDA)
Reaction: (13E)-(15S)-11alpha,15-dihydroxy-9-oxoprost-13-enoate + NADP+ = (13E)-11alpha-hydroxy-9,15-dioxoprost-13-enoate + NADPH + H+
Class: Oxidoreductases > Acting on the CH-OH group of donors > With NAD+ or NADP+ as acceptor
Synonyms: 9-ketoprostaglandin reductase, carbonyl reductase, NADP-dependent 15-hydroxyprostaglandin dehydrogenase, NADP-linked 15-hydroxyprostglandin dehydrogenase, NADP-specific 15-hydroxyprostaglandin dehydrogenase, prostaglandin 9-ketoreductase, prostaglandin E 9-ketoreductase, type II 15-hydroxyprostaglandin dehydrogenase
MetaCyc pathways: C20 prostanoid biosynthesis; di-homo-gamma-linolenate metabolites biosynthesis
BRENDA pathways: arachidonic acid metabolism
KEGG pathways: Arachidonic acid metabolism

Protein:
- Homo sapiens, Platyrrhini, Sus scrofa [Westbrook 1977, Jarabak 1979, Levasseur 1980, Tai 1982]
- bovine; Bos taurus [Wong 1977]
- human; Homo sapiens [Levasseur 1980, Chang 1981, Chung 1987a, Chung 1987b, Wermuth 1992, Krook 1993a, Krook 1993b]
- rat, Holtzman; Rattus norvegicus [Levasseur 1980]
- swine; Sus scrofa [Chang 1981]
- CBR1 (Q8MI29); Macaca fascicularis [Fujimori 2002]

Natural substrates and products:
- prostaglandin E2 + NADP+ -> 15-oxoprostaglandin E2 + NADPH + H+; Bos taurus [Wong 1977]

Substrates and products:
- the trans-dihydrodiols trans-dihydroxy-4,5-dihydrobenzo[alpha]pyrene, trans-7,8-dihydroxy-7,8-dihydrobenzo[alpha]pyrene, trans-3,4-dihydroxy-3,4-dihydrobenz[alpha]anthracene and its 7-methyl, 12-methyl, and 7,12-dimethyl derivatives are not substrates for the enzyme; Homo sapiens [Chung 1987b]
- 2-methyl-3-glutathionyl-1,4-benzoquinone + NADPH -> ? + NADP+ (toluquinone thioether); Homo sapiens [Chung 1987b]
- 2-methyl-3-glutathionyl-1,4-naphthoquinone + NADPH -> ? + NADP+ (menadione thioether); Homo sapiens [Chung 1987b]
- 4,5-benzo[a]pyrenequinone + NADPH -> ? + NADP+; Homo sapiens [Chung 1987b]
- 5,6-chrysenequinone + NADPH -> ? + NADP+; Homo sapiens [Chung 1987b]
- 7,8-benzo[a]pyrenequinone + NADPH -> ? + NADP+; Homo sapiens [Chung 1987b]
- 9,10-phenanthrenequinone + NADPH -> ? + NADP+; Homo sapiens [Chung 1987b]
- acid form of latanoprost + NADP+ -> ? + NADPH; Macaca fascicularis [Fujimori 2002]
- glutathione-9-hydroxy-prostaglandin A1 thioether + NADP+ -> ? + NADPH; Homo sapiens [Chung 1987b]
- glutathione-prostaglandin A1 thioether + NADP+ -> ? + NADPH (PGA1-SG, excellent substrate for the placental enzyme); Homo sapiens [Chung 1987b]
- latanoprost + NADP+ -> ? + NADPH; Macaca fascicularis [Fujimori 2002]
- menadione + NADPH -> ? + NADP+; Homo sapiens [Chung 1987b]
- prostaglandin A1 + NADP+ -> 15-oxoprostaglandin A1 + NADPH + H+; Homo sapiens [Chung 1987b]
- prostaglandin B1 + NADP+ -> 15-oxoprostaglandin B1 + NADPH + H+; Homo sapiens [Chung 1987b, Wermuth 1992]
- prostaglandin E1 + NADP+ -> 15-keto-prostaglandin E1 + NADPH + H+; Rattus norvegicus [Levasseur 1980]
- prostaglandin E2 + NADPH + H+ -> prostaglandin F2 + NADP+; Platyrrhini [Levasseur 1980]
- prostaglandin E2 + NADPH + H+ -> prostaglandin F2alpha + NADP+; Bos taurus, Macaca fascicularis [Wong 1977, Fujimori 2002]
- prostaglandin E2 + NADPH + H+ <=> prostaglandin F2 + NADP+; Sus scrofa [Chang 1981]
- prostaglandin E2 + NADPH + H+ <=> prostaglandin F2alpha + NADP+ (biological inactivation of prostaglandins is mediated by the enzyme); Homo sapiens [Krook 1993b]
- prostaglandin F + NADP+ -> ? + NADPH; Rattus norvegicus [Levasseur 1980]
- prostaglandin F + NADP+ <=> ? + NADPH; Sus scrofa [Chang 1981]
- prostaglandin F2alpha + NADP+ -> prostaglandin E1 + NADPH; Bos taurus, Macaca fascicularis [Wong 1977, Fujimori 2002]
- prostaglandin F2alpha + NADP+ <=> prostaglandin E1 + NADPH; Homo sapiens [Krook 1993b]
- prostaglandin I2 + NADP+ -> ? + NADPH (poor substrate for the enzyme); Homo sapiens [Wermuth 1992]
- thromboxane B2 + NADP+ -> ? + NADPH (slowly oxidized); Homo sapiens [Wermuth 1992]
- toluquinone + NADPH -> ? + NADP+; Homo sapiens [Chung 1987b]

Cofactors:
- NADP+; Bos taurus, Homo sapiens, Sus scrofa, Macaca fascicularis [Wong 1977, Jarabak 1979, Tai 1982, Chung 1987a, Chung 1987b, Wermuth 1992, Fujimori 2002]
- NADPH; Sus scrofa [Tai 1982]

Inhibitors (-):
- 1-glutathionyl-2-hydroxy-3(allyloxy)propane (competitive inhibition of prostaglandin B1 oxidation); Homo sapiens [Chung 1987b]
- beta-mercaptoacetate; Homo sapiens [Chung 1987a, Wermuth 1992]
- beta-mercaptolactate; Homo sapiens [Chung 1987a, Wermuth 1992]
- beta-Mercaptopyruvate; Homo sapiens [Chung 1987a, Wermuth 1992]
- glutathione-9-hydroxy-prostaglandin A1 thioether (inhibition of polycyclic aromatic hydrocarbon quinone reduction); Homo sapiens [Chung 1987b]
- GSSG; Homo sapiens [Chung 1987a]
- NADPH; Rattus norvegicus [Levasseur 1980]

KM:
- 0.00018 mM for 4,5-benzo[a]pyrenequinone; Homo sapiens [Chung 1987b]
- 0.00033 mM for glutathione-prostaglandin A1 thioether; Homo sapiens [Chung 1987b]
- 0.00036 mM for 9,10-phenanthrenequinone; Homo sapiens [Chung 1987b]
- 0.00051 mM for 5,6-chrysenequinone; Homo sapiens [Chung 1987b]
- 0.00087 mM for 7,8-benzo[a]pyrenequinone; Homo sapiens [Chung 1987b]
- 0.0024 mM for 2-methyl-3-glutathionyl-1,4-benzoquinone; Homo sapiens [Chung 1987b]
- 0.0034 mM for 2-methyl-3-glutathionyl-1,4-naphthoquinone; Homo sapiens [Chung 1987b]
- 0.0076 mM for menadione; Homo sapiens [Chung 1987b]
- 0.03 mM for toluquinone; Homo sapiens [Chung 1987b]
- 0.09 mM for prostaglandin A1; Homo sapiens [Chung 1987b]
- 0.157 mM for prostaglandin E1; Rattus norvegicus [Levasseur 1980]

Specific activity:
- 0.0012 µmol/min/mg (substrate latanoprost, pH 7.0, 25°C); Macaca fascicularis [Fujimori 2002]
- 0.0022 µmol/min/mg (substrate acid form of latanoprost, pH 7.0, 25°C); Macaca fascicularis [Fujimori 2002]
- 0.0061 µmol/min/mg (substrate prostaglandin F2alpha, cosubstrate NAD+, pH 7.0, 25°C); Macaca fascicularis [Fujimori 2002]
- 0.0098 µmol/min/mg (substrate prostaglandin E2, cosubstrate NADP+, pH 7.0, 25°C); Macaca fascicularis [Fujimori 2002]
- 0.0243 µmol/min/mg (substrate prostaglandin F2alpha, cosubstrate NADP+, pH 7.0, 25°C); Macaca fascicularis [Fujimori 2002]
- 0.09 µmol/min/mg; Homo sapiens [Chung 1987b]
- 6.8 µmol/min/mg (form I, pI 5.8); Sus scrofa [Chang 1981]
- 7.5 µmol/min/mg (form II, pI 4.8); Sus scrofa [Chang 1981]

Source tissue:
- adrenal cortex; Rattus norvegicus [Levasseur 1980]
- blood (mesenteric vessels, arteries and veins); Bos taurus [Wong 1977]
- brain; Homo sapiens, Platyrrhini [Levasseur 1980, Wermuth 1992]
- eye (epithelial cells of cornea); Macaca fascicularis [Fujimori 2002]
- kidney; Rattus norvegicus, Sus scrofa [Levasseur 1980, Chang 1981, Tai 1982]
- lung; Rattus norvegicus [Levasseur 1980]
- placenta; Homo sapiens [Westbrook 1977, Jarabak 1979, Chang 1981, Chung 1987a, Chung 1987b, Wermuth 1992, Krook 1993a, Krook 1993b]

Subunits:
- x * 30500, deduced from gene sequence, x * 31000, SDS-PAGE; Macaca fascicularis [Fujimori 2002]
- monomer; Homo sapiens [Krook 1993a, Krook 1993b]

Molecular weight:
- 30500 Da (x * 30500, deduced from gene sequence, x * 31000, SDS-PAGE); Macaca fascicularis [Fujimori 2002]
- 31000 Da (x * 30500, deduced from gene sequence, x * 31000, SDS-PAGE); Macaca fascicularis [Fujimori 2002]

Purification:
- partial; Homo sapiens [Westbrook 1977]

Names used:
- 9-ketoprostaglandin reductase; Homo sapiens [Chung 1987b]
- carbonyl reductase; Homo sapiens [Krook 1993a, Krook 1993b]
- prostaglandin 9-ketoreductase; Homo sapiens [Krook 1993b]
- prostaglandin E 9-ketoreductase; Bos taurus, Sus scrofa [Wong 1977, Chang 1981]

Organism:
- human; Homo sapiens [Westbrook 1977, Jarabak 1979]
- porcine; Sus scrofa [Tai 1982]

References:
[Westbrook 1977] Westbrook, C.; Lin, Y.M.; Jarabak, J. NADP-linked 15-hydroxyprostaglandin dehydrogenase from human placenta: partial purification and characterization of the enzyme and identification of an inhibitor in placental tissue (1977), Biochem. Biophys. Res. Commun., 76, 943-949.
[Wong 1977] Wong, P.Y.K.; McGiff, J.C. Detection of 15-hydroxyprostaglandin dehydrogenase in bovine mesenteric blood vessels (1977), Biochim. Biophys. Acta, 500, 436-439.
[Jarabak 1979] Jarabak, J.; Fried, J. Comparison of substrate specificities of the human placental NAD-and NADP-linked 15-hydroxyprostaglandin dehydrogenases (1979), Prostaglandins, 18, 241-246.
[Levasseur 1980] Levasseur, S.; Friedman, Y.; Burke, G. Prostaglandin metabolism in the rat adrenal cortex: Characterization of prostaglandin-9-ketoreductase and 15-hydroxyprostaglandin dehydrogenase (1980), Biochem. Biophys. Res. Commun., 95, 236-242.
[Chang 1981] Chang, D.B.G; Sun, M.; Tai, H.H. Prostaglandin-9-ketoreductase and type II 15-hydroxyprostaglandin dehydrogenase from swine kidney are alternate activities of a single enzyme protein (1981), Biochem. Biophys. Res. Commun., 99, 745-751.
[Tai 1982] Tai, H.H.; Chang, D.B.G. Purification of NADP+/NADPH-dependent 15-hydroxyprostaglandin dehydrogenase and prostaglandin 9-ketoreductase from porcine kidney (1982), Methods Enzymol., 86, 142-147.
[Chung 1987a] Chung, H.; Fried, J.; Williams-Ashman, E.; Jarabak, J. Glutathione mixed disulfide inhibitors of the human placental NADP-linked 15-hydroxyprostaglandin dehydrogenase (1987), Prostaglandins, 33, 383-390.
[Chung 1987b] Chung, H.; Harvey, R.G.; Armstrong, R.N.; Jarabak, J. Polycyclic aromatic hydrocarbon quinones and glutathione thioethers as substrates and inhibitors of the human placental NADP-linked 15-hydroxyprostaglandin dehydrogenase (1987), J. Biol. Chem., 262, 12448-12451.
[Wermuth 1992] Wermuth, B. NADP-dependent 15-hydroxyprostaglandin dehydrogenase is homologous to NAD-dependent 15-hydroxyprostaglandin dehydrogenase and other short-chain alcohol dehydrogenases (1992), Prostaglandins, 44, 5-9.
[Krook 1993a] Krook, M.; Ghosh, D.; Duax, W.; Jörnvall, H. Three-dimensional model of NAD(+)-dependent 15-hydroxyprostaglandin dehydrogenase and relationships to the NADP(+)-dependent enzyme (carbonyl reductase) (1993), FEBS Lett., 322, 139-142.
[Fujimori 2002] Fujimori, K.; Okada, T.; Urade, Y. Expression of NADP(+)-Dependent 15-Hydroxyprostaglandin Dehydrogenase mRNA in Monkey Ocular Tissues and Characterization of Its Recombinant Enzyme (2002), J. Biochem., 131, 383-389.
[Krook 1993b] Krook, M.; Ghosh, D.; Stromberg, R.; Carlquist, M.; Jornvall, H. Carboxyethyllysine in a protein: Native carbonyl reductase/NADP+-dependent prostaglandin dehydrogenase (1993), Proc. Natl. Acad. Sci. USA, 90, 502-506.